Compound: 4,4'-(2-Ethyl-1-butenylidene)diphenol
KEGG compound C15168
Also called: 1,1-Bis(4-hydroxyphenyl)-2-ethyl-1-butene

[Properties]
  Formula: C18H20O2
  Exact mass: 268.1463
  Mol weight: 268.3502

[Cross-references]
  PubChem: 17396165
  ChEBI: 79686
  NIKKAJI: J2.226.761B
